# ubiquinol-cytochrome-c reductase complex assembly factor 3
KEGG ortholog K23165
Symbol: UQCC3

[Diseases]
* Mitochondrial complex III deficiency (H02086)

[Functional classification]
* KEGG Orthology (KO) > Brite Hierarchies > Protein families: genetic information processing > Mitochondrial biogenesis
* Mitochondrial biogenesis > Mitochondrial quality control factors > Mitochondrial respiratory chain complex assembly factors > Complex-III assembly factors

[Genes in model organisms]
* Homo sapiens (human): UQCC3
* Mus musculus (house mouse): Uqcc3
* Rattus norvegicus (rat): 120093241, Uqcc3
* Danio rerio (zebrafish): uqcc3

[Cross-references]
* GO: 1901612

[References]
* Wanschers BF et al. A mutation in the human CBP4 ortholog UQCC3 impairs complex III assembly, activity and cytochrome b stability. Hum Mol Genet 23:6356-65 (2014) doi:10.1093/hmg/ddu357
